Biosynthesis of 3-Nitropropanoic Acid in Aspergillus oryzae RIB40

Organism: Aspergillus oryzae RIB40 (NCBI taxon 510516)
Biosynthetic class: other (Nitroalkene)
Locus: NC_036440.1, positions 3581442-3584397. Evidence linking the locus to the compound: Knock-out studies [doi:10.1021/acs.orglett.4c00758]; Enzymatic assays [doi:10.1021/acs.orglett.4c00758]
Annotation: completeness unknown, quality questionable.

Compounds
- 3-Nitropropanoic Acid: C3H5NO4, 119.0200 Da; SMILES C(C[N+](=O)[O-])C(=O)O; bioactivity: Cytotoxicity; structure evidence: NMR [doi:10.1021/acs.orglett.4c00758]; Other (derivatization ) [doi:10.1021/acs.orglett.4c00758]; database ids npatlas:NPA007876

References: doi:10.1021/acs.orglett.4c00758, doi:10.1073/pnas.74.9.3767, doi:10.3201/eid2701.202222